Relations of Homo sapiens TP53TG5 in Comparative Toxicogenomics Database, through Pathway Commons

TP53TG5 is affected by Resveratrol [PMID 23557933]; aflatoxin B1 [PMID 27153756]; aristolochic acid A [PMID 33212167]; benzo[a]pyrene [PMID 27901495]; sodium arsenite [PMID 29301061].